# Pten, phosphatase and tensin homolog (Mus musculus)

Lipid-related gene in the LIPID MAPS Proteome Database (LMP002953). Gene ID 19211. UniProt O08586.

Synonyms: 2310035O07Rik; A130070J02Rik; AI463227; B430203M17Rik; MMAC1; TEP1
Alternate names: phosphatidylinositol 3,4,5-trisphosphate 3-phosphatase and dual-specificity protein phosphatase PTEN; mitochondrial PTENalpha; mutated in multiple advanced cancers 1; phosphatidylinositol-3,4,5-trisphosphate 3-phosphatase and dual-specificity protein phosphatase PTEN
Map Location: 19 C1 19 28.14 cM
EC Number: 3.1.3.16
Catalytic Activity: [a protein]-serine/threonine phosphate + H(2)O = [a protein]-serine/threonine + phosphate.
Catalytic Activity: Phosphatidylinositol 3,4,5-trisphosphate + H(2)O = phosphatidylinositol 4,5-bisphosphate + phosphate.
Catalytic Activity: Protein tyrosine phosphate + H(2)O = protein tyrosine + phosphate.
Cofactor: Name=Mg(2+); Xref=ChEBI:CHEBI:18420;
Function: In motile cells, suppresses the formation of lateral pseudopods and thereby promotes cell polarization and directed movement (By similarity). Tumor suppressor. Acts as a dual- specificity protein phosphatase, dephosphorylating tyrosine-, serine- and threonine-phosphorylated proteins. Also acts as a lipid phosphatase, removing the phosphate in the D3 position of the inositol ring from phosphatidylinositol 3,4,5-trisphosphate, phosphatidylinositol 3,4-diphosphate, phosphatidylinositol 3- phosphate and inositol 1,3,4,5-tetrakisphosphate with order of substrate preference in vitro PtdIns(3,4,5)P3 > PtdIns(3,4)P2 > PtdIns3P > Ins(1,3,4,5)P4. The lipid phosphatase activity is critical for its tumor suppressor function. Antagonizes the PI3K- AKT/PKB signaling pathway by dephosphorylating phosphoinositides and thereby modulating cell cycle progression and cell survival. The unphosphorylated form cooperates with AIP1 to suppress AKT1 activation. Dephosphorylates tyrosine-phosphorylated focal adhesion kinase and inhibits cell migration and integrin-mediated cell spreading and focal adhesion formation. Plays a role as a key modulator of the AKT-mTOR signaling pathway controlling the tempo of the process of newborn neurons integration during adult neurogenesis, including correct neuron positioning, dendritic development and synapse formation. May be a negative regulator of insulin signaling and glucose metabolism in adipose tissue. The nuclear monoubiquitinated form possesses greater apoptotic potential, whereas the cytoplasmic nonubiquitinated form induces less tumor suppressive ability. {ECO:0000250, ECO:0000269 PubMed:10339565, ECO:0000269 PubMed:19778506}.
Ptm: Constitutively phosphorylated by CK2 under normal conditions. Phosphorylation results in an inhibited activity towards PIP3. Phosphorylation can both inhibit or promote PDZ-binding. Phosphorylation at Tyr-336 by FRK/PTK5 protects this protein from ubiquitin-mediated degradation probably by inhibiting its binding to NEDD4 (By similarity). Phosphorylation by PLK3 promotes its stability and prevents its degradation by the proteasome. Phosphorylation by ROCK1 is essential for its stability and activity. {ECO:0000250, ECO:0000269 PubMed:17242355, ECO:0000269 PubMed:19473982, ECO:0000269 PubMed:20008297, ECO:0000269 PubMed:20940307}.
Ptm: Monoubiquitinated; monoubiquitination is increased in presence of retinoic acid. Deubiquitinated by USP7; leading to its nuclear exclusion. Monoubiquitination of one of either Lys-13 and Lys-289 amino acid is sufficient to modulate PTEN compartmentalization (By similarity). Ubiquitinated by XIAP/BIRC4. {ECO:0000250, ECO:0000269 PubMed:19473982}.
Similarity: Contains 1 C2 tensin-type domain. {ECO:0000255 PROSITE-ProRule:PRU00589}.
Similarity: Contains 1 phosphatase tensin-type domain. {ECO:0000255 PROSITE-ProRule:PRU00590}.
Subcellular Location: Cytoplasm {ECO:0000250}. Nucleus {ECO:0000250}. Nucleus, PML body {ECO:0000250}. Note=Monoubiquitinated form is nuclear (By similarity). Nonubiquitinated form is cytoplasmic. Colocalized with PML and USP7 in PML nuclear bodies. XIAP/BIRC4 promotes its nuclear localization. {ECO:0000250, ECO:0000269 PubMed:19473982}.
Subunit: Monomer. The unphosphorylated form interacts with the second PDZ domain of AIP1. Interacts with MAGI2, MAGI3, MAST1 and MAST3, but neither with MAST4 nor with DLG5; interaction with MAGI2 increases protein stability (By similarity). Interacts with NEDD4. Interacts with NDFIP1 and NDFIP2; in the presence of NEDD4 or ITCH, this interaction promotes PTEN ubiquitination (By similarity). Interacts (via C2 domain) with FRK (By similarity). Interacts with USP7; the interaction is direct (By similarity). Interacts with ROCK1. Interacts with XIAP/BIRC4. Interacts with STK11; the interaction phosphorylates PTEN (By similarity). {ECO:0000250}.
KEGG pathways: FoxO signaling pathway; Hepatitis B; MicroRNAs in cancer; PI3K-Akt signaling pathway
GO function: inositol-1,3,4,5-tetrakisphosphate 3-phosphatase activity (ISS); magnesium ion binding (IEA); PDZ domain binding (ISS); phosphatidylinositol-3,4,5-trisphosphate 3-phosphatase activity (ISS); phosphatidylinositol-3,4-bisphosphate 3-phosphatase activity (ISS); phosphatidylinositol-3-phosphatase activity (ISS); protein kinase binding (IPI); protein serine/threonine phosphatase activity (ISS); protein tyrosine phosphatase activity (ISS); protein tyrosine/serine/threonine phosphatase activity (IEA)
GO process: activation of mitotic anaphase-promoting complex activity (IMP); aging (IEA); angiogenesis (IMP); apoptotic process (IEA); brain morphogenesis (IMP); canonical Wnt signaling pathway (IEA); cardiac muscle tissue development (IMP); cell migration (IMP); central nervous system development (IMP); central nervous system myelin maintenance (IMP); central nervous system neuron axonogenesis (IMP); dendritic spine morphogenesis (IMP); dentate gyrus development (IMP); endothelial cell migration (IMP); forebrain morphogenesis (IMP); heart development (IMP); inositol phosphate dephosphorylation (ISS); learning or memory (IMP); locomotor rhythm (IMP); locomotory behavior (IMP); long term synaptic depression (IEA); long-term synaptic potentiation (IMP); male mating behavior (IMP); maternal behavior (IMP); memory (IEA); multicellular organismal response to stress (IMP); negative regulation of apoptotic process (IMP); negative regulation of axonogenesis (IMP); negative regulation of cell aging (IMP); negative regulation of cell migration (ISS); negative regulation of cell proliferation (ISS); negative regulation of cell size (IMP); negative regulation of cyclin-dependent protein serine/threonine kinase activity involved in G1/S transition of mitotic cell cycle (IEA); negative regulation of dendritic spine morphogenesis (IMP); negative regulation of epithelial cell proliferation (IMP); negative regulation of excitatory postsynaptic membrane potential (IMP); negative regulation of focal adhesion assembly (ISS); negative regulation of G1/S transition of mitotic cell cycle (IEA); negative regulation of myelination (IMP); negative regulation of organ growth (IMP); negative regulation of phagocytosis (IEA); negative regulation of protein kinase B signaling (IMP); negative regulation of ribosome biogenesis (IMP); negative regulation of synaptic vesicle clustering (IMP); neuron-neuron synaptic transmission (IMP); peptidyl-tyrosine dephosphorylation (ISS); phosphatidylinositol dephosphorylation (ISS); platelet-derived growth factor receptor signaling pathway (IEA); positive regulation of apoptotic process (IEA); positive regulation of apoptotic signaling pathway (IMP); positive regulation of cell proliferation (IMP); positive regulation of excitatory postsynaptic membrane potential (IMP); positive regulation of protein ubiquitination involved in ubiquitin-dependent protein catabolic process (IEA); positive regulation of sequence-specific DNA binding transcription factor activity (IEA); postsynaptic density assembly (IMP); prepulse inhibition (IMP); presynaptic membrane assembly (IMP); prostate gland growth (IMP); protein dephosphorylation (ISS); protein kinase B signaling (IMP); protein stabilization (IEA); regulation of B cell apoptotic process (IMP); regulation of cell cycle (IGI); regulation of cellular component size (IMP); regulation of myeloid cell apoptotic process (IMP); regulation of neuron projection development (IMP); regulation of protein stability (ISS); response to arsenic-containing substance (IEA); response to ATP (IEA); response to drug (IEA); response to estradiol (IEA); response to ethanol (IEA); response to glucose (IEA); response to nutrient (IEA); response to zinc ion (IEA); rhythmic synaptic transmission (IMP); social behavior (IMP); synapse assembly (IMP); synapse maturation (IMP)
GO component: cytoplasm (ISS); cytoplasmic side of plasma membrane (IEA); dendritic spine (IEA); mitochondrion (IEA); myelin sheath adaxonal region (IDA); neuron projection (IDA); nucleus (IDA); postsynaptic membrane (IEA); Schmidt-Lanterman incisure (IDA)
Domains: Bifunctional phosphatidylinositol trisphosphate phosphatase/dual specificity phosphatase PTEN; C2 domain; Dual specificity phosphatase, catalytic domain; Protein-tyrosine phosphatase, active site; Protein-tyrosine phosphatase-like; Tensin phosphatase, C2 domain; Tensin phosphatase, lipid phosphatase domain